4-octylphenol
Rattus norvegicus, Comparative Toxicogenomics Database, MeSH C080417

4-octylphenol binds to protein:
- Afp (PMID 23013281)
- Ar (PMID 14565775)

4-octylphenol results in increased expression of mRNA:
- Gh1, Prl (PMID 19463694)

4-octylphenol results in increased secretion of protein:
- Gh1, Prl (PMID 19463694)

4-octylphenol results in increased phosphorylation of protein:
- Mapk1, Mapk3 (PMID 19463694)

4-octylphenol results in decreased expression of protein:
- Cyp17a1 (PMID 9361775)

4-octylphenol results in increased activity of protein:
- Esr1 (PMID 18028983)

4-octylphenol results in decreased activity of protein:
- P4hb (PMID 16617682)

Interactions in context:
- Fulvestrant inhibits the reaction [4-octylphenol results in increased expression of GH1 mRNA] (PMID 19463694)
- Fulvestrant inhibits the reaction [4-octylphenol results in increased secretion of GH1 protein] (PMID 19463694)
- 4-octylphenol analog affects the reaction [Estradiol affects the phosphorylation of MAPK1 protein] (PMID 20870566)
- 4-octylphenol analog affects the reaction [Estriol affects the phosphorylation of MAPK1 protein] (PMID 20870566)
- 4-octylphenol analog affects the reaction [Estrone affects the phosphorylation of MAPK1 protein] (PMID 20870566)
- 4-octylphenol analog affects the reaction [Estradiol affects the phosphorylation of MAPK3 protein] (PMID 20870566)
- 4-octylphenol analog affects the reaction [Estriol affects the phosphorylation of MAPK3 protein] (PMID 20870566)
- 4-octylphenol analog affects the reaction [Estrone affects the phosphorylation of MAPK3 protein] (PMID 20870566)
- 4-octylphenol inhibits the reaction [Triiodothyronine, Reverse binds to P4HB protein] (PMID 16617682)
- Fulvestrant inhibits the reaction [4-octylphenol results in increased expression of PRL mRNA] (PMID 19463694)
- Fulvestrant inhibits the reaction [4-octylphenol results in increased secretion of PRL protein] (PMID 19463694)
